ModelSEED model template for fungi. Each reaction is followed by the functional roles that bring it into a model.

ATP + CO2 + NH3 <=> ADP + 2 H+ + Carbamoylphosphate (rxn00114; conditional)
  requires: Carbamate kinase (EC 2.7.2.2)
S-Adenosyl-L-methionine + H+ => CO2 + S-Adenosylmethioninamine (rxn00127; conditional)
  requires: S-adenosylmethionine decarboxylase proenzyme (EC 4.1.1.50), prokaryotic class 1A OR S-adenosylmethionine decarboxylase proenzyme (EC 4.1.1.50), eukaryotic OR S-adenosylmethionine decarboxylase proenzyme (EC 4.1.1.50), prokaryotic class 1B
Putrescine + S-Adenosylmethioninamine => H+ + 5-Methylthioadenosine + Spermidine (rxn01406; conditional)
  requires: Spermidine synthase (EC 2.5.1.16)
H2O + O2 + Spermidine <=> H2O2 + 4-Aminobutanal + 1,3-Propanediamine (rxn01401; conditional)
  requires: spermidine dehydrogenase (EC 1.5.99.6)
H2O + NADP + 4-Aminobutanal => NADPH + 2 H+ + GABA (rxn01459; conditional)
  requires: Aldehyde dehydrogenase (EC 1.2.1.3)
L-Arginine + GABA <=> Ornithine + 4-Guanidinobutanoate (rxn01461; conditional)
2-Oxoglutarate + Ornithine <=> L-Glutamate + L-Glutamate5-semialdehyde (rxn00467; conditional)
  requires: Ornithine aminotransferase (EC 2.6.1.13)
ATP + L-Glutamate <=> ADP + L-Glutamyl 5-phosphate (rxn00179; conditional)
  requires: Glutamate 5-kinase (EC 2.7.2.11)
NADPH + H+ + L-Glutamyl 5-phosphate => NADP + Phosphate + L-Glutamate5-semialdehyde (rxn02373; conditional)
  requires: Gamma-glutamyl phosphate reductase (EC 1.2.1.41)
H2O + NAD + Octopine <=> NADH + Pyruvate + L-Arginine + H+ (rxn00402; conditional)
H2O + L-Arginine => Ornithine + Urea (rxn00394; conditional)
  requires: Arginase (EC 3.5.3.1)
H2O + 2 H+ + Urea => CO2 + 2 NH3 (rxn00101; conditional)
  requires: (Urease alpha subunit (EC 3.5.1.5) AND Urease beta subunit (EC 3.5.1.5) AND Urease gamma subunit (EC 3.5.1.5)) OR (Urease accessory protein UreG AND Urease accessory protein UreD AND Urease accessory protein UreF AND Urease accessory protein UreE)
H2O + NADP + D-Nopaline <=> NADPH + 2-Oxoglutarate + L-Arginine + H+ (rxn00403; conditional)
H2O + L-Arginine => NH3 + Citrulline (rxn00395; conditional)
  requires: Arginine deiminase (EC 3.5.3.6) OR arginine deiminase (EC 3.5.3.6)
Ornithine + Carbamoylphosphate => Phosphate + H+ + Citrulline (rxn01019; conditional)
  requires: Ornithine carbamoyltransferase (EC 2.1.3.3)
H2O + N-Acetylornithine <=> Acetate + Ornithine (rxn00469; conditional)
  requires: Acetylornithine deacetylase (EC 3.5.1.16)
Ornithine + H+ => CO2 + Putrescine (rxn00470; conditional)
  requires: Ornithine decarboxylase (EC 4.1.1.17)
H2O + O2 + Putrescine <=> NH3 + H2O2 + 4-Aminobutanal (rxn00852; conditional)
H2O + NAD + 4-Aminobutanal => NADH + 2 H+ + GABA (rxn01851; conditional)
  requires: Aldehyde dehydrogenase (EC 1.2.1.3) OR 4-aminobutyraldehyde dehydrogenase (EC 1.2.1.19)
ATP + L-Histidine + GABA <=> PPi + AMP + H+ + Homocarnosine (rxn01463; conditional)
  requires: carnosine synthase (EC 6.3.2.11)
H2O + Homocarnosine <=> L-Histidine + GABA (rxn01464; conditional)
ATP + Glycocyamine <=> ADP + H+ + Phosphoguanidinoacetate (rxn01877; conditional)
5-Aminopentanoate + Lipoate <=> D-Proline + Dihydrolipoate (rxn02029; conditional)
  requires: D-proline reductase, 26 kDa subunit (EC 1.21.4.1) OR D-proline reductase, 45 kDa subunit (EC 1.21.4.1) OR D-proline reductase, 23 kDa subunit (EC 1.21.4.1)
O2 + D-Proline => H2O2 + H+ + 1-Pyrroline-2-carboxylate (rxn02071; conditional)
  requires: D-amino-acid oxidase (EC 1.4.3.3)
NAD + L-Proline <=> NADH + 2 H+ + 1-Pyrroline-2-carboxylate (rxn00928; conditional)
  requires: pyrroline-2-carboxylate reductase (EC 1.5.1.1)
NADP + L-Proline <=> NADPH + 2 H+ + 1-Pyrroline-2-carboxylate (rxn00930; conditional)
  requires: pyrroline-2-carboxylate reductase (EC 1.5.1.1)
2-Oxo-5-aminovalerate <=> H2O + H+ + 1-Pyrroline-2-carboxylate (rxn02326; gapfilling)
NAD + trans-4-Hydroxy-L-proline <=> NADH + 2 H+ + 3-Hydroxy-L-1-pyrroline-5-carboxylate (rxn02356; conditional)
  requires: Pyrroline-5-carboxylate reductase (EC 1.5.1.2), ProG-like
NAD + trans-4-Hydroxy-L-proline <=> NADH + 2 H+ + 4-Oxoproline (rxn02355; conditional)
  requires: 4-oxoproline reductase (EC 1.1.1.104)
NADP + trans-4-Hydroxy-L-proline <=> NADPH + 2 H+ + 4-Oxoproline (rxn02357; conditional)
  requires: 4-oxoproline reductase (EC 1.1.1.104)
NADP + trans-4-Hydroxy-L-proline <=> NADPH + 2 H+ + 3-Hydroxy-L-1-pyrroline-5-carboxylate (rxn02358; conditional)
  requires: Pyrroline-5-carboxylate reductase (EC 1.5.1.2), ProG-like
trans-4-Hydroxy-L-proline <=> cis-4-Hydroxy-D-proline (rxn02360; conditional)
  requires: 4-hydroxyproline epimerase (EC 5.1.1.8)
O2 + cis-4-Hydroxy-D-proline => H2O2 + H+ + 1-Pyrroline-4-hydroxy-2-carboxylate (rxn02946; conditional)
  requires: D-amino-acid oxidase (EC 1.4.3.3)
NH3 + 2,5-Dioxopentanoate => H2O + H+ + 1-Pyrroline-4-hydroxy-2-carboxylate (rxn01635; conditional)
  requires: 1-pyrroline-4-hydroxy-2-carboxylate deaminase (EC 3.5.4.22)
FAD + trans-4-Hydroxy-L-proline <=> H+ + FADH2 + 3-Hydroxy-L-1-pyrroline-5-carboxylate (rxn02359; conditional)
  requires: Proline dehydrogenase (EC 1.5.99.8) (Proline oxidase)
trans-L-3-Hydroxyproline <=> H2O + H+ + 1-Pyrroline-2-carboxylate (rxn03037; conditional)
H2O + H+ + 3-Hydroxy-L-1-pyrroline-5-carboxylate <=> L-4-Hydroxyglutamatesemialdehyde (rxn03070; gapfilling)
NADH + 2 H+ + 4-Hydroxy-L-glutamate <=> H2O + NAD + L-4-Hydroxyglutamatesemialdehyde (rxn03424; conditional)
2 H2O + NAD + 3-Hydroxy-L-1-pyrroline-5-carboxylate <=> NADH + H+ + 4-Hydroxy-L-glutamate (rxn03071; conditional)
2 H2O + NADP + 3-Hydroxy-L-1-pyrroline-5-carboxylate <=> NADPH + H+ + 4-Hydroxy-L-glutamate (rxn03072; conditional)
D-Aspartate + 4-Hydroxy-2-oxoglutarate <=> Oxaloacetate + 4-Hydroxy-L-glutamate (rxn03426; conditional)
  requires: D-amino-acid transaminase (EC 2.6.1.21)
H2O + H+ + 1-Pyrroline-4-hydroxy-2-carboxylate <=> 2-Oxo-4-hydroxy-5-aminovalerate (rxn03073; gapfilling)
1-Pyrroline-4-hydroxy-2-carboxylate <=> H2O + Pyrrole-2-carboxylate (rxn03074; gapfilling)
Carbamoylphosphate + N-Acetylornithine => Phosphate + H+ + N-Acetyl-L-citrulline (rxn05012; conditional)
  requires: N-acetylornithine carbamoyltransferase (EC 2.1.3.9)
H2O + 3 H+ + Allophanate => 2 CO2 + 2 NH3 (rxn00002; conditional)
  requires: Allophanate hydrolase (EC 3.5.1.54) OR (Allophanate hydrolase 2 subunit 1 (EC 3.5.1.54) AND Allophanate hydrolase 2 subunit 2 (EC 3.5.1.54))
H2O + NAD + L-Glutamate5-semialdehyde => NADH + L-Glutamate + 2 H+ (rxn00183; conditional)
  requires: Delta-1-pyrroline-5-carboxylate dehydrogenase (EC 1.5.1.12)
Acetyl-CoA + L-Glutamate => CoA + H+ + N-Acetyl-L-glutamate (rxn00192; conditional)
  requires: N-acetylglutamate synthase (EC 2.3.1.1)
ATP + N-Acetyl-L-glutamate <=> ADP + n-acetylglutamyl-phosphate (rxn01917; conditional)
  requires: Acetylglutamate kinase (EC 2.7.2.8) OR acetylglutamate kinase (EC 2.7.2.8)
NADPH + H+ + n-acetylglutamyl-phosphate => NADP + Phosphate + 2-Acetamido-5-oxopentanoate (rxn02465; conditional)
  requires: N-acetyl-gamma-glutamyl-phosphate reductase (EC 1.2.1.38)
H2O + N-Succinyl-L-glutamate <=> L-Glutamate + Succinate (rxn00291; conditional)
  requires: Succinylglutamate desuccinylase (EC 3.5.1.96) OR succinylglutamate desuccinylase (EC 3.5.1.96)
L-Glutamate + N-Acetylornithine <=> Ornithine + N-Acetyl-L-glutamate (rxn01636; conditional)
  requires: Glutamate N-acetyltransferase (EC 2.3.1.35)
Ornithine => NH3 + L-Proline (rxn00471; conditional)
  requires: Ornithine cyclodeaminase (EC 4.3.1.12)
O2 + 2-Oxoglutarate + L-Proline => CO2 + Succinate + trans-4-Hydroxy-L-proline (rxn00932; conditional)
  requires: Peptidyl prolyl 4-hydroxylase, alpha subunit (EC 1.14.11.2) OR Similar to eukaryotic Peptidyl prolyl 4-hydroxylase, alpha subunit (EC 1.14.11.2)
ATP + L-Arginine <=> ADP + H+ + Phosphoarginine (rxn00396; conditional)
NADPH + O2 + L-Arginine + H+ => H2O + NADP + N-(omega)-Hydroxyarginine (rxn00400; conditional)
  requires: Nitric oxide synthase oxygenase (EC 1.-.-.-)
NADPH + 2 O2 + 2 N-(omega)-Hydroxyarginine <=> 2 H2O + NADP + H+ + 2 Citrulline + 2 NO (rxn14091; conditional)
O2 + L-Arginine <=> H2O + CO2 + 4-Guanidinobutanamide (rxn00401; conditional)
  requires: arginine 2-monooxygenase (EC 1.13.12.1)
H2O + 4-Guanidinobutanamide => NH3 + 4-Guanidinobutanoate (rxn02275; conditional)
  requires: Aliphatic amidase amiE (EC 3.5.1.4)
H2O + 4-Guanidinobutanoate <=> Urea + GABA (rxn01462; conditional)
ATP + Urea + H2CO3 => ADP + Phosphate + H+ + Allophanate (rxn00560; conditional)
  requires: urea carboxylase (EC 6.3.4.6)
L-Arginine + H+ => CO2 + Agmatine (rxn00405; conditional)
  requires: Arginine decarboxylase, catabolic (EC 4.1.1.19) OR Biosynthetic arginine decarboxylase (EC 4.1.1.19) OR Arginine decarboxylase (EC 4.1.1.19)
H2O + Agmatine => Urea + Putrescine (rxn00858; conditional)
  requires: Agmatinase (EC 3.5.3.11)
Acetyl-CoA + Putrescine <=> CoA + H+ + N-Acetylputrescine (rxn00855; conditional)
H2O + N-Acetylputrescine <=> Acetate + Putrescine (rxn00857; conditional)
2-Oxoglutarate + Putrescine <=> L-Glutamate + 4-Aminobutanal (rxn00856; conditional)
  requires: Putrescine aminotransferase (EC 2.6.1.82)
ATP + L-Glutamate + Putrescine <=> ADP + Phosphate + H+ + gamma-L-Glutamylputrescine (rxn05123; conditional)
H2O + O2 + gamma-L-Glutamylputrescine <=> NH3 + H2O2 + gamma-glutamyl-gamma-butyraldehyde (rxn05124; conditional)
H2O + NAD + gamma-glutamyl-gamma-butyraldehyde => NADH + 2 H+ + gamma-Glutamyl-GABA (rxn05126; conditional)
  requires: Gamma-glutamyl-aminobutyraldehyde dehydrogenase (EC 1.2.1.-)
H2O + gamma-Glutamyl-GABA <=> L-Glutamate + GABA (rxn05128; conditional)
2-Oxoglutarate + N-Acetylornithine <=> L-Glutamate + 2-Acetamido-5-oxopentanoate (rxn01637; conditional)
  requires: Acetylornithine aminotransferase (EC 2.6.1.11) OR Acetylornithine aminotransferase 1 (EC 2.6.1.11)
2-Oxoglutarate + N2-Succinyl-L-ornithine <=> L-Glutamate + N-Succinyl-L-glutamate 5-semialdehyde (rxn02944; conditional)
  requires: Succinylornithine transaminase (EC 2.6.1.81)
H2O + NAD + N-Succinyl-L-glutamate 5-semialdehyde => NADH + 2 H+ + N-Succinyl-L-glutamate (rxn03422; conditional)
  requires: Succinylglutamic semialdehyde dehydrogenase (EC 1.2.1.71)
L-Arginine + Succinyl-CoA => CoA + H+ + N2-Succinyl-L-arginine (rxn00601; conditional)
  requires: Arginine N-succinyltransferase (EC 2.3.1.109)
2 H2O + 2 H+ + N2-Succinyl-L-arginine => CO2 + 2 NH3 + N2-Succinyl-L-ornithine (rxn02927; conditional)
  requires: Succinylarginine dihydrolase (EC 3.5.3.23)
Carbamoylphosphate + N2-Succinyl-L-ornithine <=> Phosphate + H+ + N-Succinyl-L-citrulline (rxn14372; conditional)
  requires: N-succinylornithine carbamoyltransferase (EC 2.1.3.11)
H2O + 2 H+ + N-Carbamoylputrescine => CO2 + NH3 + Putrescine (rxn00853; conditional)
  requires: N-carbamoylputrescine amidase (3.5.1.53)
Pyruvate + Putrescine <=> L-Alanine + 4-Aminobutanal (rxn14077; conditional)
Pyruvate + L-Arginine <=> L-Alanine + 2-Oxo-5-guanidinopentanoate (rxn11731; conditional)
H+ + 2-Oxo-5-guanidinopentanoate <=> CO2 + 4-Guanidinobutanal (rxn02274; conditional)
H2O + NAD + 4-Guanidinobutanal <=> NADH + 2 H+ + 4-Guanidinobutanoate (rxn02273; conditional)
NAD + L-Proline <=> NADH + 2 H+ + 1-Pyrroline-5-carboxylate (rxn00929; conditional)
  requires: Pyrroline-5-carboxylate reductase (EC 1.5.1.2), ProG-like OR Pyrroline-5-carboxylate reductase (EC 1.5.1.2)
L-Proline <=> D-Proline (rxn00933; conditional)
  requires: Proline racemase (EC 5.1.1.4)
NADP + L-Proline <=> NADPH + 2 H+ + 1-Pyrroline-5-carboxylate (rxn00931; conditional)
  requires: Pyrroline-5-carboxylate reductase (EC 1.5.1.2), ProG-like OR Pyrroline-5-carboxylate reductase (EC 1.5.1.2) OR Late competence protein ComER, proline oxidase (EC 1.5.1.2)
H2O + Agmatine => NH3 + N-Carbamoylputrescine (rxn01029; conditional)
  requires: Agmatine deiminase (EC 3.5.3.12)
H2O + 2 H+ + N-Carbamoylsarcosine <=> CO2 + NH3 + Sarcosine (rxn01140; conditional)
Agmatine + 4-Coumaroyl-CoA <=> CoA + H+ + N-(4-Guanidinobutyl)-4-hydroxycinnamide (rxn01183; conditional)
ATP + Creatine <=> ADP + H+ + Phosphocreatine (rxn01371; conditional)
Phosphocreatine <=> Phosphate + Creatinine (rxn05129; gapfilling)
H2O + Creatinine <=> Creatine (rxn01374; conditional)
Acetate + GABA <=> H2O + 4-Acetamidobutanoate (rxn01460; conditional)
Spermidine + S-Adenosylmethioninamine => H+ + 5-Methylthioadenosine + Spermine (rxn02061; conditional)
  requires: Spermine synthase (EC 2.5.1.22)
H2O + O2 + Spermine <=> H2O2 + Spermidine + 3-Aminopropanal (rxn13388; conditional)
  requires: spermine oxidase (EC 1.5.3.16)
H2O + H+ + Creatinine <=> NH3 + N-Methylhydantoin (rxn02090; conditional)
2 H2O + ATP + N-Methylhydantoin <=> ADP + Phosphate + 2 H+ + N-Carbamoylsarcosine (rxn02281; conditional)
L-Glutamate5-semialdehyde => H2O + H+ + 1-Pyrroline-5-carboxylate (rxn02374; spontaneous)
FAD + L-Proline <=> H+ + FADH2 + 1-Pyrroline-5-carboxylate (rxn09188; conditional)
  requires: Proline dehydrogenase (EC 1.5.99.8) (Proline oxidase)
H2O + O2 + N-Acetylputrescine <=> NH3 + H2O2 + N4-Acetylaminobutanal (rxn02826; conditional)
H2O + NAD + N4-Acetylaminobutanal <=> NADH + 2 H+ + 4-Acetamidobutanoate (rxn03423; conditional)
H2O + NADP + gamma-glutamyl-gamma-butyraldehyde => NADPH + 2 H+ + gamma-Glutamyl-GABA (rxn05127; conditional)
  requires: Gamma-glutamyl-aminobutyraldehyde dehydrogenase (EC 1.2.1.-)

The pathway above is Arginine and proline metabolism.